PRDX3 (peroxiredoxin 3)
Signalling relations curated in SPIKE. Organism: Homo sapiens.

Member of: Peroxiredoxins (family)
Upstream: FOXO3 activates (+) PRDX3 by transcription regulation [Chiribau 2008, PMID 18195003]
Interacts with: MUC7 (Y2H) [PMID 16203048]; MAGEA11 (IP) [PMID 16189514]; H2AX (IP) [PMID 20000738]